Glyoxylate Metabolism in Faecalibacterium prausnitzii
Subsystem of OptFlux repository model iFap484, a genome-scale metabolic model of Faecalibacterium prausnitzii. It holds 3 reactions and 5 genes.

1. lacaldehyde reductase (S-propane-1,2-diol forming), EC 1.1.1.77
   H+ + NADH_C21H29N7O14P2 + L-Lactaldehyde_C3H6O2 <=> NAD+_C21H27N7O14P2 + (S)-Propane-1,2-diol_C3H8O2  (cytosol)
   Genes: FAEPRAA2165_01852

2. Phosphoglycolate phosphatase, EC 3.1.3.18
   H2O_H2O + 2-Phosphoglycolate_C2H5O6P => Phosphate_H3O4P + Glycolate_C2H4O3  (cytosol)
   Genes: FAEPRAA2165_00278 and FAEPRAA2165_01656

3. Hydroxypyruvate reductase (NADH), EC 1.1.1.26, 1.1.1.29, 1.1.1.81
   H+ + NADH_C21H29N7O14P2 + Hydroxypyruvate_C3H4O4 => NAD+_C21H27N7O14P2 + (R)-Glycerate_C3H6O4  (cytosol)
   Genes: FAEPRAA2165_02915 and FAEPRAA2165_01388